# Tomentin
KEGG compound C04581
Also called: 3',4',5,6-Tetrahydroxy-3,7-dimethoxyflavone

Properties:
- Formula: C17H14O8
- Exact mass: 346.0689
- Mol weight: 346.29

Reactions:
- S-Adenosyl-L-methionine + Tomentin <=> S-Adenosyl-L-homocysteine + Chrysosplenol D + H+ (R04505, EC 2.1.1.84)

Classification:
- Lipids > PK  Polyketides > PK12 Flavonoids > PK1211 Flavones and Flavonols
- Phytochemical compounds > Flavonoids > Flavonoids > Flavonols

Cross-references:
- CAS: 59171-23-2
- PubChem: 7182
- ChEBI: 27767
- LIPIDMAPS: LMPK12112991
- KNApSAcK: C00004685
- J-GLOBAL: J638.463C
